Dach1 (MGI:MGI:1277991)
GO-CAM causal activity model. Organism: Mus musculus.

Annotated activities:
- Dach1 has DNA-binding transcription factor activity [direct assay: PMID 14628042]
- Dach1 has DNA-binding transcription factor activity, RNA polymerase II-specific [direct assay: PMID 20869363]
- Dach1 acts causally upstream of or within negative regulation of transcription by RNA polymerase II (input Ccna2) [genetic interaction: PMID 17182846]
- Dach1 acts causally upstream of or within respiratory gaseous exchange by respiratory system [mutant phenotype: PMID 11238885]
- Dach1 acts causally upstream of or within cell population proliferation (occurs in pancreas; acts on population of pancreatic A cell) [mutant phenotype: PMID 20869363]
- Dach1 acts causally upstream of or within negative regulation of fibroblast proliferation [direct assay: PMID 17182846]
- Dach1 acts causally upstream of or within negative regulation of cell proliferation involved in contact inhibition [genetic interaction: PMID 17182846]
- Dach1 acts causally upstream of or within negative regulation of transcription by RNA polymerase II [direct assay: PMID 17182846]
- Dach1 acts causally upstream of or within cell population proliferation (occurs in pancreas; acts on population of type B pancreatic cell) [mutant phenotype: PMID 20869363]
- Dach1 acts causally upstream of or within development of primary female sexual characteristics [genetic interaction: PMID 18395837]
- Dach1 acts causally upstream of or within negative regulation of transcription by RNA polymerase II (input Pak3) [genetic interaction: PMID 17182846]
- Dach1 acts causally upstream of or within suckling behavior [mutant phenotype: PMID 11238885]
- Dach1 acts causally upstream of or within regulation of DNA-templated transcription [direct assay: PMID 14628042]
- Dach1 has protein binding; input Ube2i [physical interaction: PMID 11025202]
Other statements:
- Dach1 (located in cytoplasm (part of migratory neural crest cell)) [direct assay: PMID 11025202]
- Dach1 (located in cytoplasm (part of nasal pit epithelium)) [direct assay: PMID 16024294]
- Dach1 (located in cytoplasm (part of olfactory placode)) [direct assay: PMID 16024294]
- Dach1 (located in nucleus (part of epithelial cell; part of early nephron)) [direct assay: PMID 11543628]
- Dach1 (located in nucleus (part of nasal pit epithelium)) [direct assay: PMID 16024294]
- Dach1 (located in nucleus (part of olfactory placode)) [direct assay: PMID 16024294]
- Dach1 (located in nucleus) [direct assay: PMID 11025202]
- Dach1 (part of transcription regulator complex) [physical interaction: PMID 17182846]